Organism: Pseudomonas aeruginosa PAO1
Source: Abasy Atlas

Repressed targets (3):
- lasR (PA1430), transcriptional regulator LasR: strong evidence
- rhlR (PA3477), transcriptional regulator RhlR: strong evidence
- rpoD (PA0576), RNA polymerase sigma factor RpoD: strong evidence

Regulon: algQ regulon
Regulator gene: PA5255, anti-RNA polymerase sigma 70 factor
